Aminosugar metabolism in Homo sapiens
Subsystem of Swainston2016 - Reconstruction of human metabolic network (Recon 2.2) (BioModels MODEL1603150001), a genome-scale metabolic model of Homo sapiens. It holds 31 reactions and 29 genes.

reaction | equation | compartment | EC | gene rule | PMID
ACGALK: N-acetylgalactosamine kinase | ATP(4-) + N-acetyl-D-galactosamine → ADP(3-) + H+ + N-acetyl-D-galactosamine 1-phosphate | cytoplasm | 2.7.1.157, 2.7.1.162 | - | -
UAGALDP: UDP-N-acetylgalactosamine diphosphorylase | N-acetyl-D-galactosamine 1-phosphate + UTP(4-) + H+ → diphosphate(3-) + UDP-N-acetyl-D-galactosamine(2-) | cytoplasm | 2.7.7.83 | - | -
UAG4E: UDP-N-acetylglucosamine 4-epimerase | UDP-N-acetyl-alpha-D-glucosamine(2-) ⇌ UDP-N-acetyl-D-galactosamine(2-) | cytoplasm | 5.1.3.7 | GALE | -
ACGALK2: N-acetylgalactosamine kinase (ITP) | N-acetyl-D-galactosamine + ITP(3-) → H+ + N-acetyl-D-galactosamine 1-phosphate + IDP(3-) | cytoplasm | - | - | -
ACNAM9PL2: N-Acetylneuraminate 9-phosphate pyruvate-lyase (pyruvate-phosphorylating) | H2O + phosphoenolpyruvate + D-mannose 6-phosphate → phosphate + 2-keto-3-deoxy-D-glycero-D-galactononic acid 9-phosphate | cytoplasm | 2.5.1.56 | NANS | 10749855
KDNH: 2-keto-3deoxy-D-glycero-D-galactononic acid phosphohydrolase | H2O + 2-keto-3-deoxy-D-glycero-D-galactononic acid 9-phosphate → phosphate + 2-keto-3-deoxy-D-glycero-D-galactononic acid | cytoplasm | - | - | -
CHTNASE: chitinase | 2 H2O + chitin → 3 aldehydo-N-acetyl-D-glucosamine | cytoplasm | 3.2.1.14 | CHIA or CHIT1 | 11085997
ACGAM2E: N-acetylglucosamine 2-epimerase | aldehydo-N-acetyl-D-glucosamine ⇌ aldehydo-N-acetyl-D-mannosamine | cytoplasm | 5.1.3.8 | RENBP | 12499362
ACNMLr: N-Acetylneuraminate lyase (reversible) | N-acetylneuraminate ⇌ pyruvate + aldehydo-N-acetyl-D-mannosamine | cytoplasm | 4.1.3.3 | - | -
AMANK: N-acetyl-D-mannosamine kinase | ATP(4-) + aldehydo-N-acetyl-D-mannosamine → ADP(3-) + H+ + N-acetyl-D-mannosamine 6-phosphate(2-) | cytoplasm | 2.7.1.60 | NAGK or GNE | 10330343, 10431835, 11308027
ACNAM9PL: N-Acetylneuraminate 9-phosphate pyruvate-lyase (pyruvate-phosphorylating) | H2O + N-acetyl-D-mannosamine 6-phosphate(2-) + phosphoenolpyruvate → phosphate + N-acetylneuraminic acid 9-phosphate | cytoplasm | 2.5.1.56 | NANS | 10749855
ACNAMPH: N-Acetylneuraminate 9-phosphate phosphohydrolase | H2O + N-acetylneuraminic acid 9-phosphate → phosphate + N-acetylneuraminate | cytoplasm | 3.1.3.29 | ACP5 or NANP or ACP6 | -
CMPSAS: CMP sialic acid synthase | N-acetylneuraminate + CTP(4-) → diphosphate(3-) + CMP-N-acetyl-beta-neuraminate(2-) | cytoplasm | 2.7.7.43 | CMAS | 9689047
ACGAMK: N-acetylglucosamine kinase | ATP(4-) + aldehydo-N-acetyl-D-glucosamine → ADP(3-) + H+ + N-acetyl-D-glucosamine 6-phosphate(2-) | cytoplasm | 2.7.1.59 | NAGK | 10824116
ACGAMPM: phosphoacetylglucosamine mutase | N-acetyl-D-glucosamine 6-phosphate(2-) ⇌ 2-acetamido-2-deoxy-D-glucopyranose 1-phosphate | cytoplasm | 5.4.2.3 | PGM3 | 11004509
UAGDP: UDP-N-acetylglucosamine diphosphorylase | 2-acetamido-2-deoxy-D-glucopyranose 1-phosphate + UTP(4-) + H+ → diphosphate(3-) + UDP-N-acetyl-alpha-D-glucosamine(2-) | cytoplasm | 2.7.7.23 | UAP1 or UAP1L1 | 9603950
UAG2EMAi: UDP-N-acetyl-D-glucosamine 2-epimerase (Hydrolysis) | H2O + UDP-N-acetyl-alpha-D-glucosamine(2-) → H+ + UDP(3-) + aldehydo-N-acetyl-D-mannosamine | cytoplasm | 5.1.3.14 | GNE | 10330343, 10431835
AGDC: N-acetylglucosamine-6-phosphate deacetylase | H2O + N-acetyl-D-glucosamine 6-phosphate(2-) → D-glucosamine 6-phosphate + acetate | cytoplasm | 3.5.1.25 | AMDHD2 | -
ACGAM6PSi: N-acetylglucosamine-6-phosphate synthase | acetyl-CoA(4-) + D-glucosamine 6-phosphate → H+ + coenzyme A(4-) + N-acetyl-D-glucosamine 6-phosphate(2-) | cytoplasm | 2.3.1.4 | GNPNAT1 | -
G6PDA: glucosamine-6-phosphate deaminase | H2O + D-glucosamine 6-phosphate → ammonium + D-fructose 6-phosphate(2-) | cytoplasm | 3.5.99.6 | GNPDA2 or GNPDA1 | 9714720
GF6PTA: glutamine-fructose-6-phosphate transaminase | L-glutamine + D-fructose 6-phosphate(2-) → L-glutamate(1-) + D-glucosamine 6-phosphate | cytoplasm | 2.6.1.16 | GFPT1 or GFPT2 | 10198162, 11842094, 1460020
CHTNASEe: chitinase, extracellular | 2 H2O + chitin → 3 aldehydo-N-acetyl-D-glucosamine | extracellular space | 3.2.1.14 | CHIA | 11085997
CMPSASn: CMP sialic acid synthase, nuclear | N-acetylneuraminate + CTP(4-) → CMP-N-acetyl-beta-neuraminate(2-) + diphosphate(3-) | nucleus | 2.7.7.43 | CMAS | 9689047
HEX10: hexokinase (D-glucosamine:ATP) | ATP(4-) + D-glucosamine → ADP(3-) + H+ + D-glucosamine 6-phosphate | cytoplasm | 2.7.1.1 | HKDC1 or GCK or HK1 or HK2 or HK3 | -
r0113: UDP-N-acetyl-D-glucosamine 2-epimerase Aminosugars metabolism EC:5.1.3.14 | H2O + UDP-N-acetyl-alpha-D-glucosamine(2-) → H+ + UDP(3-) + aldehydo-N-acetyl-D-mannosamine | endoplasmic reticulum | 5.1.3.14 | GNE | 10431835, 15748884, 3740419, 4337336, 5063602, 5417402, 9305887, 9305888
r0363: Glycolysis / Glyconeogenesis EC:2.7.1.1 | ITP(3-) + D-glucosamine → H+ + IDP(3-) + D-glucosamine 6-phosphate | cytoplasm | 2.7.1.1 | HK1 or HK2 or HK3 | 16906315, 7061426, 7150652, 8717435
r0364: Glycolysis / Glyconeogenesis EC:2.7.1.1 | dATP(4-) + D-glucosamine → H+ + D-glucosamine 6-phosphate + dADP(3-) | cytoplasm | 2.7.1.1 | HK1 or HK2 or HK3 | 16906315, 7061426, 7150652, 8717435
r0782: GDP-L-fucose:NADP+ 4-oxidoreductase (3,5-epimerizing) Fructose and mannose metabolism EC:1.1.1.271 | H+ + NADH(2-) + GDP-4-dehydro-6-deoxy-alpha-D-mannose(2-) → NAD(1-) + GDP-L-fucose(2-) | cytoplasm | 1.1.1.271 | GFUS | 10410995, 2428310, 9603974
r1374: EC:3.2.1.14 | H2O + 2 chitin → 3 N,N'-diacetylchitobiose | extracellular space | - | CHIA or CHIT1 | 17267599
r1375: Transport reaction | N,N'-diacetylchitobiose [extracellular space] → N,N'-diacetylchitobiose [lysosome] | several | - | - | 17267599
r0013: beta-N-acetylhexosaminidase Aminosugars metabolism EC:3.2.1.52 | H2O + N,N'-diacetylchitobiose → 2 aldehydo-N-acetyl-D-glucosamine | lysosome | 3.2.1.52 | HEXA and HEXB and OGA | 10481922, 2423070, 6219664, 758959